Text mining of the figure suggests these Homo sapiens genes: GALM, PGK1, HPD, HGD, FAH, NDUFB9, NDUFA2, NDUFB7, NDUFB3, COX11, COX7C

Caption: Network representation of energy metabolism and related pathways in P. destructans under IVA, EMC, and IVA–EMC treatments. Italicized text distinguishes DEGs (n = 3) from DEMs (n = 6). Asterisks (*) indicate significant differences (P < 0.05). Abbreviations are shown in Table S10
Paper: Inhibitory and synergistic effects of volatile organic compounds from bat caves against Pseudogymnoascus destructans in vitro. Zihao Huang, et al. mSystems. 2026 Jan;11(1). PMC12817938, F5
Pathway figure: Network representation of energy metabolism and related pathways in P
